CCDC174 (Homo sapiens): relations recorded in Comparative Toxicogenomics Database

CCDC174 is affected by N(alpha)-methyl-L-tryptophan [PMID 31054353]; aflatoxin B1 [PMID 27153756, 30157460]; all-trans-retinoic acid [PMID 33167477]; cisplatin [PMID 27594783]; copper(II) sulfate [PMID 19549813]; doxorubicin [PMID 29803840]; ethyl methanesulfonate [PMID 23649840]; formaldehyde [PMID 23649840]; leflunomide [PMID 28988120]; methyl methanesulfonate [PMID 23649840]; naphthoquinone [PMID 23811387]; sunitinib [PMID 31533062]; urethane [PMID 28818685]; valproic acid [PMID 25979313, 29154799].